Pathway figure: The potential of plant extracts in cell therapy
Paper: The potential of plant extracts in cell therapy. Caifeng Li, et al. Stem Cell Res Ther. 2022;13:472. PMC9476258, F2
Text mining of the figure suggests these Homo sapiens genes: APC, CTNNB1, SMAD5, SMAD1, RUNX2, SMAD4, GRB2
Text mining of the figure suggests these Mus musculus genes: Apc, Ctnnb1, Smad5, Smad1, Runx2, Smad4, ras, Grb2

Caption: Plant extracts that affect MSCs osteogenesis by regulating intracellular signalling pathways. Ginkgolide B, Panax notoginseng saponins, berberine, and salvianolic acid B regulate axin, β-catenin, and TCF in the Wnt signalling pathway; Ginkgo biloba, harmine, silibinin, genistein, and Ligusticum chuanxiong regulate BMP, Runx2 and Smad 1/5/8 in the BMP signalling pathway; Resveratrol, icariin, amentoflavone, quercetin, and fucoidan regulate p38, ERK1/2, and JNK in the MAPK signalling pathway
